Text mining of the figure suggests these Homo sapiens genes: MT-CO1, PRDX1, PCNA, PHLPP2, BAD, CDH1, PTEN
Text mining of the figure suggests these Mus musculus genes: Prdx1, Pcna, Phlpp2, Bad, Src, Cdh1, Pten, ras

Caption: Signaling pathway of Prdx1 and NNK. NNK and Prdx1 are involved in the regulation of signaling pathways in the development of lung cancer cells. NOX, NADPH oxidase; TxA2, thromboxane A2; PGH2, prostaglandin H2; COX, cyclooxygenase; NNK, 4-(methylnitrosamino)-1-(3-pyridyl)-1-butanone; TP, thromboxane receptor; PCNA, proliferating cell nuclear antigen; CREB, cyclic AMP response element-binding protein; CRE, cyclic AMP response element; ROS, reactive oxygen species; PHLPP2, pleckstrin homology domain leucine-rich repeat protein phosphatase 2; PKCI, protein kinase C interacting protein.
Paper: Regulatory function of peroxiredoxin I on 4-(methylnitrosamino)-1-(3-pyridyl)-1-butanone-induced lung cancer development. Hu-Nan Sun, et al. Oncol Lett. 2021 Jun;21(6):465. PMC8063228, F6
Pathway figure: Regulatory function of peroxiredoxin I on 4-(methylnitrosamino)-1-(3-pyridyl)-1-butanone-induced lung cancer development
